A compound

## Properties
Formula: C16H13F4NO2
Exact mass: 327.0882
Mol weight: 327.27

## Classification
Animal drugs in Japan > 91  Agents affecting nervous system > 913  Antipyretics, analgesics and antiinflammatory > 9139  Other antipyretics, analgesics and antiinflammatory

The compound described above: Robenacoxib
KEGG compound C20708

## Cross-references
CAS: 220991-32-2
PubChem: 254741177
